Integrated flavonoid and phenolic acid metabolic pathway in black rice
Integrative multi-omics analysis reveals the domestication mechanism of black rice. Zaihui Zhou, et al. Natl Sci Rev. 2026 May;13(10). PMC13247721, F5

Integrated flavonoid and phenolic acid metabolic pathway in black rice. Genes or metabolites in red represent DEGs or DAMs between black and white rice. Asterisk-labeled synthases indicate enzymes encoded by genes that show divergent π between black and white rice
